Receptor: S1pr2
Organism: Mus musculus
Protein name: Sphingosine 1-phosphate receptor 2

Ligands in cell-cell communication lists:
- Rtn4 (Reticulon-4): listed by CellTalkDB, ConnectomeDB2025, LIANA mouse consensus; inferred from the human pair; PMID 24453941
- Tafa5 (Chemokine-like protein TAFA-5): listed by ConnectomeDB2025, OmniPath ligrecextra; inferred from the human pair; PMID 29453251
- Agt (Angiotensinogen): listed by NicheNet v1; predicted
- Apln (Apelin): listed by NicheNet v1; predicted
- Ccl19 (C-C motif chemokine 19): listed by NicheNet v1; predicted
- Ccl20 (C-C motif chemokine 20): listed by NicheNet v1; predicted
- Ccl21a (C-C motif chemokine 21a): listed by NicheNet v1; predicted
- Ccl25 (C-C motif chemokine 25): listed by NicheNet v1; predicted
- Ccl28 (C-C motif chemokine 28): listed by NicheNet v1; predicted
- Ccl5 (C-C motif chemokine 5): listed by NicheNet v1; predicted
- Cort (Cortistatin): listed by NicheNet v1; predicted
- Cxcl1 (Growth-regulated alpha protein): listed by NicheNet v1; predicted
- Cxcl10 (C-X-C motif chemokine 10): listed by NicheNet v1; predicted
- Cxcl11 (C-X-C motif chemokine 11): listed by NicheNet v1; predicted
- Cxcl12 (Stromal cell-derived factor 1): listed by NicheNet v1; predicted
- Cxcl13 (C-X-C motif chemokine 13): listed by NicheNet v1; predicted
- Cxcl16 (C-X-C motif chemokine 16): listed by NicheNet v1; predicted
- Cxcl2 (C-X-C motif chemokine 2): listed by NicheNet v1; predicted
- Cxcl5 (C-X-C motif chemokine 5): listed by NicheNet v1; predicted
- Cxcl9 (C-X-C motif chemokine 9): listed by NicheNet v1; predicted
- Gal (Galanin peptides): listed by NicheNet v1; predicted
- Gm13306: listed by NicheNet v1; predicted
- Hc: listed by NicheNet v1; predicted
- Insl5 (Insulin-like peptide INSL5): listed by NicheNet v1; predicted
- Npy (Pro-neuropeptide Y): listed by NicheNet v1; predicted
- Pdyn (Proenkephalin-B): listed by NicheNet v1; predicted
- Penk (Proenkephalin-A): listed by NicheNet v1; predicted
- Pf4 (Platelet factor 4): listed by NicheNet v1; predicted
- Pmch (Pro-MCH): listed by NicheNet v1; predicted
- Pnoc (Prepronociceptin): listed by NicheNet v1; predicted
- Pomc (Pro-opiomelanocortin): listed by NicheNet v1; predicted
- Ppbp: listed by NicheNet v1; predicted
- Ppy (Pancreatic polypeptide prohormone): listed by NicheNet v1; predicted
- Pyy (Peptide YY): listed by NicheNet v1; predicted
- Rln3 (Relaxin-3): listed by NicheNet v1; predicted
- Saa1 (Serum amyloid A-1 protein): listed by NicheNet v1; predicted
- Sphingosine 1-phosphate: listed by MEBOCOST; metabolite receptor; PMID 26518876, 25363242, 26669941
- Sst (Somatostatin): listed by NicheNet v1; predicted